Pathway figure: Cancer Pain Development
Paper: Pharmacological Management of Cancer Pain: Advances in Treatment Strategies and Drug Delivery Systems. Xueying Yang, et al. Pharmaceutics. 2026 Jan;18(1). PMC12845463, F1
Candidate Homo sapiens genes, from OCR of the figure and alias matching: IL6, IL1B, PGD, NGF, CCL2

Caption: Mechanisms of Cancer Pain Development. (A) The complex ecosystem surrounding tumor cells collectively forms the TME, which releases inflammatory mediators such as NGF, TNF-α, GM-GSF, IL-6, IL-1β, CCL2, ATP, and ET-1. These mediators convert the COX-2 substrate AA to PGs, thereby modulating EP and IP receptors on the cell membrane and regulating TRPV1, VGSC, and VGCC ion channels. (B) The TME activates the release of 5-HT from mast cells and platelets in peripheral injury receptors and activates 5-HT3R in the CNS, which produces pain mediators such as NE, 5-HT, SP, Glu, and activates NMDA receptors. (C) Tumor signals activate microglia in the brain to release inflammatory factors including NO, ATP, MMP, and ROS, which in turn activate microglia and astrocytes to release inflammatory cytokines, forming a positive feedback loop. (D) When tumors metastasize to the bone, PTHrP, TNF-α, IL-1β, and IL-6 are released, which stimulate RANK ligand RANKL synthesis on osteoclasts, and RANKL competitively binds to OPG on osteoblasts, activating the RANKL/RANK pathway. This induces osteoclast differentiation and maturation, leading to bone destruction and the release of large amounts of H+ ions, acidifying the bone microenvironment. Pain signals are transmitted from the DRG to the brain, resulting in pain perception. “Created in BioRender. Ying, L. (2025) https://BioRender.com/d04hkrx”. 5-HT: 5-Hydroxytryptamine; 5-HT3R: 5-Hydroxytryptamine receptor 3; AA: Arachidonic Acid; ATP: Adenosine Triphosphate; CCL2: C-C Motif Chemokine Ligand 2; CNS: Central Nervous System; COX-2: Cyclooxygenase-2; DRG: Dorsal Root Ganglia; EP: Prostaglandin E receptor; ET-1: Endothelin-1; Glu: Glutamate; IL-1β: Interleukin-1 beta; IL-6: Interleukin-6; IP: Prostaglandin I2 receptor; MMP: Matrix Metalloproteinases; NE: Norepinephrine; NGF: Nerve Growth Factor; NMDA: N-Methyl-D-Aspartate; NO: Nitric Oxide; OPG: Osteoprotegerin; PGs: Prostaglandins; PTHrP: Parathyroid Hormone-related Protein; RANK: Receptor Activator of Nuclear Factor Kappa-B; RANKL: RANK Ligand; ROS: Reactive Oxygen Species; SP: Substance P; GM-GSF: Granulocyte-macrophage colony-stimulating factor; TME: Tumor Microenvironment; TNF-α: Tumor Necrosis Factor alpha; TRPV1: Transient Receptor Potential Vanilloid 1; VGCC: Voltage-Gated Calcium Channels; VGSC: Voltage-Gated Sodium Channels
